RHEA:15665: aldehydo-D-glucose + L-lysyl-[protein] = N(6)-(D-fructosyl)-L-lysyl-[protein] + H2O

Participants:
- aldehydo-D-glucose: CHEBI:42758; formula C6H12O6, charge 0; SMILES O=C[C@H](O)[C@@H](O)[C@H](O)[C@H](O)CO
- L-lysyl-[protein]: GENERIC:9752; reactive part L-lysine residue (CHEBI:29969)
- N(6)-(D-fructosyl)-L-lysyl-[protein]: GENERIC:15451; reactive part N(6)-(D-fructosyl)-L-lysine(1+) residue (CHEBI:143253)
- H2O [water]: CHEBI:15377; formula H2O, charge 0; SMILES O
Reaction SMILES (left to right): [H]C(=O)[C@H](O)[C@@H](O)[C@H](O)[C@H](O)CO.*N[C@@H](CCCC[NH3+])C(*)=O>>*N[C@@H](CCCC[NH2+]CC(=O)[C@@H](O)[C@H](O)[C@H](O)CO)C(*)=O.[H]O[H]
Status: approved, chemically balanced.
Comment: This reaction is a spontaneous Maillard reaction.

Literature: PMID:16987105
